MNXR206345: reaction in the MetaNetX namespace

Reaction: Phenylalanyl-Glutaminyl-Phenylalanine (MNXM1560723) + 2 H2O (WATER) = L-glutamine (MNXM37) + 2 L-phenylalanine (MNXM741664)
Mass and charge balanced.
Compounds:
- Phenylalanyl-Glutaminyl-Phenylalanine (MNXM1560723; vmhM:pheglnphe), C23H28N4O5, charge 0, SMILES [H]/N=C(/O)CCC(N=C(O)C(N)CC1=CC=CC=C1)C(O)=NC(CC1=CC=CC=C1)C(=O)O
- H2O (WATER; mnx:WATER), H2O, charge 0, SMILES [H]O[H]
- L-glutamine (MNXM37; chebi:58359), C5H10N2O3, charge 0, SMILES NC(=O)CC[C@H]([NH3+])C(=O)[O-]
- L-phenylalanine (MNXM741664; chebi:58095), C9H11NO2, charge 0, SMILES [NH3+][C@@H](CC1=CC=CC=C1)C(=O)[O-]

The same reaction in each source database:
- VMH PHEGLNPHEr: 2 Water + Phenylalanyl-Glutaminyl-Phenylalanine => L-glutamine + 2 L-phenylalanine
